Microbial control of intestinal homeostasis via enteroendocrine cell innate immune signaling
Microbial control of intestinal homeostasis via enteroendocrine cell innate immune signaling. Paula I Watnick, et al. Trends Microbiol. ;28(2):141-149. PMC6980660, F2

(A) Viable microbes that comprise the commensal microbiota of the anterior midgut produce acetate and shed peptidoglycan. These two products are necessary for activation of the IMD pathway within DH31/Tk-expressing enteroendocrine cells. In the anterior midgut, the membrane-associated receptor PGRP-LC is the principal sensor of peptidoglycan. IMD pathway signaling in these cells results in expression of AMPs, Tk, and DH31. The ultimate result is control of the microbiota through antimicrobial action, intestinal contractions, and inhibition of lipid synthesis within enterocytes. (B) In antibiotic-treated, germ-free, or IMD pathway mutant flies, the IMD pathway is not activated, and AMPs, Tk, and DH31 are not made. The absence of Tk expression leads to increased numbers of lipid droplets within enterocytes presumably due to de-repression of lipid synthesis. In addition, decreased levels of DH31 result in decreased intestinal contractions. (C) In the uninfected fly, there is little signaling through the IMD pathway of the posterior midgut, and expression of IMD pathway-regulated genes is repressed by the transcription factor Caudal. Because Tk expression in the posterior midgut is not under control of the IMD pathway, Tk is expressed and homeostatic levels of lipids are synthesized in enterocytes. (D) Pathogens such as V. cholerae gain access to the posterior midgut. In this case, peptidoglycan activates the IMD pathway, and AMP synthesis is increased. Because V. cholerae activates degradation of phospholipids, lipid droplets coalesce, leading to larger lipid droplets in spite of an overall decrease in TAG stores. Abbreviations: ABX, antibiotic; TCT, tracheal cytotoxin; TKR, tachykinin receptor; VM, visceral muscle; EC, enterocyte; EE, enteroendocrine; TAG, triacylglycerol.

Text mining of the figure suggests these Drosophila melanogaster genes: imd, PGRP-LC, PGRP-LE, Rel, ec, Dh31-R, Tk, Dh31
